Organism: Mus musculus

Ligands in cell-cell communication lists:
Cxcl12 (Stromal cell-derived factor 1): listed by CellTalkDB, ConnectomeDB2025, NicheNet v1; inferred from the human pair; predicted; PMID 26971834
6-trans-Leukotriene B4: listed by MEBOCOST; metabolite receptor
Adenosine triphosphate: listed by MEBOCOST; metabolite receptor
Agt (Angiotensinogen): listed by NicheNet v1; predicted
Apln (Apelin): listed by NicheNet v1; predicted
Avp (Vasopressin-neurophysin 2-copeptin): listed by NicheNet v1; predicted
Cck (Cholecystokinin): listed by NicheNet v1; predicted
Ccl19 (C-C motif chemokine 19): listed by NicheNet v1; predicted
Ccl20 (C-C motif chemokine 20): listed by NicheNet v1; predicted
Ccl21a (C-C motif chemokine 21a): listed by NicheNet v1; predicted
Ccl25 (C-C motif chemokine 25): listed by NicheNet v1; predicted
Ccl28 (C-C motif chemokine 28): listed by NicheNet v1; predicted
Ccl5 (C-C motif chemokine 5): listed by NicheNet v1; predicted
Cort (Cortistatin): listed by NicheNet v1; predicted
Cxcl1 (Growth-regulated alpha protein): listed by NicheNet v1; predicted
Cxcl10 (C-X-C motif chemokine 10): listed by NicheNet v1; predicted
Cxcl11 (C-X-C motif chemokine 11): listed by NicheNet v1; predicted
Cxcl13 (C-X-C motif chemokine 13): listed by NicheNet v1; predicted
Cxcl16 (C-X-C motif chemokine 16): listed by NicheNet v1; predicted
Cxcl2 (C-X-C motif chemokine 2): listed by NicheNet v1; predicted
Cxcl5 (C-X-C motif chemokine 5): listed by NicheNet v1; predicted
Cxcl9 (C-X-C motif chemokine 9): listed by NicheNet v1; predicted
Edn1 (Endothelin-1): listed by NicheNet v1; predicted
Edn2 (Endothelin-2): listed by NicheNet v1; predicted
Edn3 (Endothelin-3): listed by NicheNet v1; predicted
F2 (Prothrombin): listed by NicheNet v1; predicted
Gal (Galanin peptides): listed by NicheNet v1; predicted
Gast (Gastrin): listed by NicheNet v1; predicted
Gcg (Pro-glucagon): listed by NicheNet v1; predicted
Ghrl (Appetite-regulating hormone): listed by NicheNet v1; predicted
Gm13306: listed by NicheNet v1; predicted
Gnrh1 (Progonadoliberin-1): listed by NicheNet v1; predicted
Grp (Gastrin-releasing peptide): listed by NicheNet v1; predicted
Hc: listed by NicheNet v1; predicted
Hcrt (Hypocretin neuropeptide precursor): listed by NicheNet v1; predicted
Insl5 (Insulin-like peptide INSL5): listed by NicheNet v1; predicted
Leukotriene C4: listed by MEBOCOST; metabolite receptor
Leukotriene D4: listed by MEBOCOST; metabolite receptor
Nmb (Neuromedin-B): listed by NicheNet v1; predicted
Npff (Pro-FMRFamide-related neuropeptide FF): listed by NicheNet v1; predicted
Npy (Pro-neuropeptide Y): listed by NicheNet v1; predicted
Nts (Neurotensin/neuromedin N): listed by NicheNet v1; predicted
Oxt (Oxytocin-neurophysin 1): listed by NicheNet v1; predicted
Pdyn (Proenkephalin-B): listed by NicheNet v1; predicted
Penk (Proenkephalin-A): listed by NicheNet v1; predicted
Pf4 (Platelet factor 4): listed by NicheNet v1; predicted
Pmch (Pro-MCH): listed by NicheNet v1; predicted
Pnoc (Prepronociceptin): listed by NicheNet v1; predicted
Pomc (Pro-opiomelanocortin): listed by NicheNet v1; predicted
Ppbp: listed by NicheNet v1; predicted
Ppy (Pancreatic polypeptide prohormone): listed by NicheNet v1; predicted
Prok1 (Prokineticin-1): listed by NicheNet v1; predicted
Pyy (Peptide YY): listed by NicheNet v1; predicted
Qrfp (Orexigenic neuropeptide QRFP): listed by NicheNet v1; predicted
Rln3 (Relaxin-3): listed by NicheNet v1; predicted
Saa1 (Serum amyloid A-1 protein): listed by NicheNet v1; predicted
Sst (Somatostatin): listed by NicheNet v1; predicted
Trh (Pro-thyrotropin-releasing hormone): listed by NicheNet v1; predicted
Uridine 5'-diphosphate: listed by MEBOCOST; metabolite receptor
Uridine diphosphate glucose: listed by MEBOCOST; metabolite receptor
Uridine diphosphategalactose: listed by MEBOCOST; metabolite receptor
Uts2 (Urotensin-2): listed by NicheNet v1; predicted
Uts2b (Urotensin-2B): listed by NicheNet v1; predicted
Xcl1 (Lymphotactin): listed by NicheNet v1; predicted

Receptor: Gpr17
Protein name: Uracil nucleotide/cysteinyl leukotriene receptor